Organism: Arabidopsis thaliana
Assembly: Heterotetramer

Components:
- myo-inositol hexakisphosphate (CHEBI:17401), 1 copy
- zinc(2+) (CHEBI:29105), 3 copies
- ASK15 (SKP1-like protein 15, UniProt Q1PEL7), 1 copy
- TIR1 (Protein TRANSPORT INHIBITOR RESPONSE 1, UniProt Q570C0), 1 copy
- CUL1 (Cullin-1, UniProt Q94AH6), 1 copy
- RBX1B (RING-box protein 1b, UniProt Q9M2B0), 1 copy

Ligands: indole-3-acetic acid (IAA) (CHEBI:16411)
EC: 2.3.2.27
Evidence: biological system reconstruction evidence based on inference from background scientific knowledge used in manual assertion (ECO:0005547)
References: PMID 21554755, PMID 17410169

Complex: SCF(TIR1) ubiquitin ligase complex, variant CUL1-RBX1B-ASK15
Complex Portal accession: CPX-1549
Also called: CRL1 complex; Cullin-RING Ligase 1 complex; Cullin-RING ubiquitin Ligase 1 complex; Cullin-Really Interesting New Gene E3 Ligase 1; Cullin-RING E3 ubiquitin ligase 1; SCF-TIR1 ubiquitin-ligase complex

SCF-TIR1 is a member of the SCF (Skp1-Cullin-F-box) E3 ubiquitin ligase family, which catalyse the last step of ubiquitination cascade, promoting transfer of ubiquitin from an E2 enzyme to form a covalent bond with a substrate lysine. It perceives auxin signal and degrades Aux/IAA transcription repressors.

Properties: CUL1 is elongated and functions as a scaffold in the complex. ASK15 binds to the N-terminal region of CUL1 and acts as an adapter recruiting the F-box protein TIR1 which binds to indole-3-acetic acid (IAA) and the substrate, Aux/IAA transcription repressors. RBX1B binds to the C-terminal cullin-homology domain of CUL1 and recruits E2 enzyme. The leucine-rich repeat domain of TIR1 contains an inositol hexakisphosphate co-factor and recognizes auxin and the Aux/IAA polypeptide substrate through a single surface pocket. Anchored to the base of the TIR1 pocket, auxin binds to a partially promiscuous site. Docked on top of auxin, the Aux/IAA substrate peptide occupies the rest of the TIR1 pocket and completely encloses the hormone-binding site. By filling in a hydrophobic cavity at the protein interface, auxin enhances the TIR1-substrate interactions by acting as a molecular glue.

Gene Ontology: response to auxin (GO:0009733); SCF ubiquitin ligase complex (GO:0019005); auxin-activated signaling pathway (GO:0009734)